EC 3.4.14.5, dipeptidyl-peptidase IV (SABIO-RK enzyme)
Other names: dipeptidyl aminopeptidase IV; Xaa-Pro-dipeptidyl-aminopeptidase; Gly-Pro naphthylamidase; postproline dipeptidyl aminopeptidase IV; lymphocyte antigen CD26; glycoprotein GP110; dipeptidyl peptidase IV; glycylproline aminopeptidase; glycylproline aminopeptidase; X-prolyl dipeptidyl aminopeptidase; pep X; leukocyte antigen CD26; glycylprolyl dipeptidylaminopeptidase; dipeptidyl-peptide hydrolase; glycylprolyl aminopeptidase; dipeptidyl-aminopeptidase IV; DPP IV/CD26; amino acyl-prolyl dipeptidyl aminopeptidase; T cell triggering molecule Tp103; X-PDAP
Class: Hydrolases > Acting on peptide bonds (peptide hydrolases) > Dipeptidyl-peptidases and tripeptidyl-peptidases

Reactions measured:
- H2O + Gly-Pro-4-Nitroanilide <-> 4-Nitroaniline + Gly-Pro
- H2O + Ala-Pro-7-amido-4-methylcoumarin <-> Ala-Pro + 7-Amino-4-methylcoumarin
- H2O + His-Pro-Leu <-> L-Leucine + His-Pro
- H2O + His-Pro-Tyr <-> L-Tyrosine + His-Pro
- H2O + Gly-Pro-Ala <-> L-Alanine + Gly-Pro
- H2O + Arg-Pro-4-Nitroanilide <-> 4-Nitroaniline + Arg-Pro
- H2O + Ala-Ala-4-Nitroanilide <-> 4-Nitroaniline + Ala-Ala
- H2O + Leu-Ala-Pro <-> L-Proline + Leu-Ala
- H2O + Ala-Pro-7-amido-4-trifluoromethylcoumarin <-> Ala-Pro + 7-Amino-4-trifluoromethylcoumarin
- H2O + Ala-Pro-4-Nitroanilide <-> 4-Nitroaniline + Ala-Pro
- H2O + Gly-Pro-4-Nitroanilide p-toluenesulfonate <-> 4-Nitroaniline + Gly-Pro
- H2O + Gly-Pro-2-naphthylamide <-> 2-Naphthylamine + Gly-Pro
- H2O + Gly-Pro-4-methoxy-2-naphthylamide <-> Gly-Pro + 4-Methoxy-2-naphthylamine
- H2O + Ala-Ala-2-naphthylamide <-> 2-Naphthylamine + Ala-Ala
- H2O + Phe-Pro-2-naphthylamide <-> 2-Naphthylamine + Phe-Pro
- H2O + Lys-Pro-4-methoxy-2-naphthylamide <-> Lys-Pro + 4-Methoxy-2-naphthylamine
- H2O + Asp-Pro-4-Nitroanilide <-> 4-Nitroaniline + Asp-Pro
- H2O + Gly-Pro-7-amido-4-methylcoumarin <-> Gly-Pro + 7-Amino-4-methylcoumarin